Regulon: mgsR regulon
Species: Bacillus subtilis 168
Database: SubtiWiki
Description: transcriptional regulator
Regulator gene: transcriptional regulator of stress
Function: controls a subset of general stress genes
Locus: BSU_24770

Activated targets (11):
- yjgB (BSU_12150), unknown
- ygxB (BSU_09390), unknown
- mgsR (BSU_24770), transcriptional regulator
Operon ydaD-ydaE
  - ydaD (BSU_04190), unknown
  - ydaE (BSU_04200), lyxose isomerase
Operon ydaD-ydaE-ydaF-ydaG
  - ydaF (BSU_04210), unknown
  - ydaG (BSU_04220), putative pyridoxamine 5'-phosphate oxidase
- ydbD (BSU_04430), unknown
Operon yflG-yflH-yflI
  - yflG (BSU_07690), methionine aminopeptidase
  - yflH (BSU_07680), unknown
  - yflI (BSU_07670), unknown
